gallium nitrate
Homo sapiens, Comparative Toxicogenomics Database, MeSH C027235

Gallium nitrate results in decreased expression of mRNA:
- ABCB7, B2M, CALR, CAT, GPX4, HIF1A, HSPA5, HSPA9, HSPB1, HSPD1, MYC, POPDC2, PRDX4, SLC39A6, SLC40A1, SOD1, SOD2, TFRC (PMID 18586083)

Gallium nitrate results in increased expression of mRNA:
- ACO1, DNAJA1, EGR1, FTL, HMOX1, MT2A, MT3, MTF1 (PMID 18586083)

Gallium nitrate results in increased expression of protein:
- HMOX1, MT2A (PMID 18586083)
- BAX (PMID 17121930)

Gallium nitrate results in increased activity of protein:
- CASP3 (PMID 17121930)
- NFE2L2 (PMID 18586083)

Interactions in context:
- Bortezomib promotes the reaction [gallium nitrate results in increased activity of CASP3 protein] (PMID 17121930)
- Acetylcysteine inhibits the reaction [gallium nitrate results in increased expression of HMOX1 mRNA] (PMID 18586083)
- SB 203580 inhibits the reaction [gallium nitrate results in increased expression of HMOX1 protein] (PMID 18586083)
- Acetylcysteine inhibits the reaction [gallium nitrate results in increased expression of MT2A mRNA] (PMID 18586083)
- SB 203580 inhibits the reaction [gallium nitrate results in increased activity of NFE2L2 protein] (PMID 18586083)
- gallium nitrate promotes the reaction [TF protein results in increased uptake of Iron] (PMID 11335103)

Effects on cell and tissue processes:
- gallium nitrate results in increased response to oxidative stress, in Lymphoid Progenitor Cells, Cell Line, Tumor (PMID 18586083)
- mitoquinone inhibits the reaction [gallium nitrate results in increased response to oxidative stress], in Lymphoid Progenitor Cells, Cell Line, Tumor (PMID 18586083)
